Carbamate kinase (arcC, b0521, UniProt P37306)

Organism: Escherichia coli K-12 MG1655
EC: 2.7.2.2
Location: Cytoplasm (Potential)
General function: Involved in cellular amino acid biosynthetic process
Specific function: ATP + NH(3) + CO(2) = ADP + carbamoyl phosphate

Metabolites
Adenosine triphosphate; ADP; Ammonia; Ammonium; Carbamic acid; Carbamoylphosphate; Carbon dioxide; Hydrogen ion; Water

Gene Ontology
Function: carbamate kinase activity; catalytic activity; kinase activity; transferase activity; transferase activity, transferring phosphorus-containing groups
Process: arginine metabolic process; cellular amino acid and derivative metabolic process; cellular amino acid biosynthetic process; cellular amino acid metabolic process; cellular metabolic process; glutamine family amino acid metabolic process; metabolic process

References
PMID 9278503, PMID 7940673, PMID 7984428, PMID 16738553, PMID 7920643, PMID 2464576, PMID 2644189